Relations of Homo sapiens N-acetylneuraminate in HumanCyc, through Pathway Commons
Pathway Commons derived these pairs by rule from the database's reactions. Any PMIDs belong to those reactions, and may not test the pair.

N-acetylneuraminate is produced from N-acetyl-4-O-acetylneuraminate.